Ortholog: vitamin D3 receptor
KEGG ortholog K08539
Symbol: VDR, NR1I1

[Pathways]
- Parathyroid hormone synthesis, secretion and action (map04928)
- Endocrine and other factor-regulated calcium reabsorption (map04961)
- Mineral absorption (map04978)
- Tuberculosis (map05152)
- Chemical carcinogenesis - receptor activation (map05207)

[Diseases]
- Tuberculosis (H00342)
- Vitamin D-dependent rickets (H01143)

[Functional classification]
- KEGG Orthology (KO) > Brite Hierarchies > Protein families: metabolism > Protein phosphatases and associated proteins
- KEGG Orthology (KO) > Brite Hierarchies > Protein families: genetic information processing > Transcription factors
- KEGG Orthology (KO) > Brite Hierarchies > Protein families: signaling and cellular processes > Nuclear receptors
- Protein phosphatases and associated proteins > Protein serine/threonine phosphatases > Phosphoprotein phosphatases (PPPs) > Protein phosphatase-1 > PP1-interacting proteins (PIPs)
- Transcription factors > Eukaryotic type > Zinc finger > Cys4 thyroid hormone receptor-like
- Nuclear receptors > 1. Thyroid hormone like > 1I. Vitamin D3 like receptor

[Genes in model organisms]
- Homo sapiens (human): VDR
- Mus musculus (house mouse): Vdr
- Rattus norvegicus (rat): Vdr
- Danio rerio (zebrafish): vdra, vdrb

[Cross-references]
- GO: 0008434

[References]
- Baker AR et al. Cloning and expression of full-length cDNA encoding human vitamin D receptor. Proc Natl Acad Sci U S A 85:3294-8 (1988) PMID:2835767
- Ebert R et al. Vitamin D signaling is modulated on multiple levels in health and disease. Mol Cell Endocrinol 248:149-59 (2006) doi:10.1016/j.mce.2005.11.039
